Amygdalin (cpd05240) in ModelSEED biochemistry

formula C20H27NO11, charge 0, mass 457.0

Formed in:
- H+ [outside] + Amygdalin [outside] <=> H+ [inside] + Amygdalin [inside] (rxn05700)